Pathway figure: Regulation of the SGOCP
Paper: The complexity of the serine glycine one-carbon pathway in cancer. Miguel Reina-Campos, et al. J Cell Biol. 2020 Jan 6;219(1):e201907022. PMC7039202, F4
Possible Homo sapiens genes, matched automatically to the figure's text: TSC2, TSC1, EIF2A, ATF4, KDM4C

Caption: Regulation of the SGOCP. (A and B) Schematic showing the SGOCP regulation in nutrient-poor (A) and nutrient-rich (B) conditions. (A) Nutrient or ER stress activates the prosurvival functions of ATF4 by increasing nutrient uptake and promoting the machinery of intracellular amino acid biosynthesis to maintain mTORC1 activity. p53 is also activated to promote glutathione synthesis which, together with ATF4, increases cell survival. (B) In nutrient-rich conditions, the hyperactivation of mTORC1 and/or NRF2 activation leads to an increase in the SGOCP activity through ATF4. SREBP1 and estrogen-dependent ERα activation also up-regulate the SGOCP. mTORC1 is activated via the sensing of SAM levels. The anabolic activation of ATF4 leads to an increase in cell growth and proliferation and to transdifferentiation and stemness.
